Pathway figure: Toll-like receptor 3 (TLR3) participates in both defence and offence in host immunity to viruses
Paper: Toll-like receptor 3 in viral pathogenesis: friend or foe?. Renzo Perales-Linares, et al. Immunology. 2013 Oct;140(2):153-167. PMC3784162, Figure 2
Candidate Homo sapiens genes, from OCR of the figure and alias matching: TLR3, TRAF2, TRAF3, TRAF6, TAB2, IRF3

Caption: Toll-like receptor 3 (TLR3) participates in both defence and offence in host immunity to viruses. TLR3 recognizes dsRNA, a common intermediate of replication among many viruses. TLR3 dimerization and Tyr phosphorylation trigger the recruitment of the adaptor protein Toll–interleukin-1 receptor domain-containing adaptor protein interferon-β (TRIF), and induce the activation of the transcription factors interferon (IFN) regulatory transcription factor 3 (IRF3), nuclear factor-κB (NF-κB) and activator protein-1 (AP-1) through two branches. TLR3 activation leads to (i) the development of an antiviral response mediated by IRF3 activation and further type I IFN production; (ii) cell death through a Fas-associated protein with death domain /caspase-8-dependent and mitochondrion-independent pathway (RIP1/ Fas-associated protein with death domain); and (iii) the generation of a pro-inflammatory environment by the activation of NF-κB and AP-1, and the mitogen-activated protein kinases (MAPK) the extracellular signal-regulated protein kinase 1/2 (ERK), the p38 MAP kinases (p38), and the c-Jun N-terminal kinase (JNK), which differentially regulate many cellular functions including inflammation-mediated inflammatory processes. Despite the detrimental role of TLR3 in viral pathogenesis being poorly understood, three major mechanisms have been identified: (i) over-expression of TLR3 (only observed in some viral infections but not others); (ii) over-production of cytokines [tumour necrosis factor-α (TNF-α), interleukin-6 (IL-6), IL-12p40/p70, and IFN-γ], chemokines [regulated on activation, normal T-celll expressed and secreted (RANTES), IL-8, and monocyte chemoattractant protein-1 (MCP-1)], and the immune suppressive molecule programmed death ligand-1 (PDL-1); (iii) dysregulation of T helper type 1 and 2 (Th1/Th2) polarization. However, the precise molecular mechanisms that lead to TLR3 hyper-responsiveness are unknown. Over-production of inflammatory mediators leads to dysregulation of leucocyte trafficking, blood–brain barrier (BBB) permeability, and mechanisms to be identified. A detrimental role of TLR3 has been identified in mice infected with West Nile virus (WNV) and Theiler's murine encephalomyelitis (TMEV) (encephalitis), Punta Toro virus (PTV) (hepatitis), and in respiratory infections caused by respiratory syncytial virus (RSV), vaccinia virus, influenza A virus and rhinovirus RV1B (pneumonia). In humans, TLR3 may contribute to glomerulonephritis in patients with chronic hepatitis C virus infection. Finally, TLR3 hyper-responsiveness may play a detrimental role in virus-triggered autoimmunity.
